Reaction: IDH1 + Rivaroxaban <-> Enzyme-inhibitor complex (SABIO-RK)
MetaNetX Reaction: MNXR172945